Causal activity model. Organism: Mus musculus.

1. activity of Jpx [PMID 29734339]
   is causally upstream of or within gene expression [PMID 29734339]

Gene products: Jpx

Model: Jpx mouse PMID:29734339